Muscarinic acetylcholine receptor M4 (gene CHRM4, UniProt P08173, HMDBP10811, locus 11p12-p11.2)

Organism: Homo sapiens
Location: Cell membrane; Multi-pass membrane protein; Multi-pass membrane protein; Cell junction; synapse; postsynaptic cell membrane
General function: Involved in G-protein coupled receptor protein signaling pathway
Specific function: The muscarinic acetylcholine receptor mediates various cellular responses, including inhibition of adenylate cyclase, breakdown of phosphoinositides and modulation of potassium channels through the action of G proteins. Primary transducing effect is inhibition of adenylate cyclase
Domains: 7tm_1 (PF00001)

Associated metabolites:
Olanzapine; Ziprasidone (PMID 17848919); Metixene (PMID 17139284, 17016423); Trihexyphenidyl (PMID 1635586, 1994002); Procyclidine (PMID 17139284, 17016423, 2253700, 7616431, 20624420, 1426023); Promazine 5-sulfoxide (PMID 17139284, 17016423); Hyoscyamine (PMID 11495349); Darifenacin (PMID 18046909, 10374898); Nortriptyline (PMID 7855217); Nicardipine (PMID 2981533); Paroxetine (PMID 7855217); Benzquinamide (PMID 17139284, 17016423); Propiomazine (PMID 17139284, 17016423); Tropicamide (PMID 17139284, 17016423, 17594079, 11752352); Maprotiline (PMID 6297650, 7052344, 6118411); N-Dealkylated tolterodine (PMID 16406943); Promethazine (PMID 12476402); Doxepin (PMID 7855217, 2329499, 2141000); Desipramine (PMID 7855217); Aripiprazole (PMID 17848919); Chlorprothixene (PMID 7855217); Methotrimeprazine (PMID 2870716, 2899826); Isopropamide (PMID 29133, 3580704); Fesoterodine (PMID 19029429)

Gene Ontology:
Component: cell part; membrane; membrane part; intrinsic to membrane; integral to membrane
Function: molecular transducer activity; muscarinic acetylcholine receptor activity; g-protein coupled acetylcholine receptor activity; g-protein coupled amine receptor activity; g-protein coupled receptor activity; transmembrane receptor activity; receptor activity; signal transducer activity
Process: g-protein coupled receptor protein signaling pathway; cell surface receptor linked signaling pathway; signaling pathway; signaling

References:
PMID 15489334, PMID 3443095, PMID 3272174, PMID 3037705